MNXR191854: RXN-7677

Reaction: 7-hydroxy-chlorophyllide a + O2 + NADPH = chlorophyllide b + NADP(+) + 2 H2O
Not balanced or not checked.
Compounds:
- 7-hydroxy-chlorophyllide a (MNXM1107780; seedM:cpd29941)
- O2 (MNXM735438; chebi:15379), O2, charge 0, SMILES O=O
- NADPH (MNXM738702; chebi:57783), C21H26N7O17P3, charge -4, SMILES NC(=O)C1=CN([C@@H]2O[C@H](COP(=O)([O-])OP(=O)([O-])OC[C@H]3O[C@@H](N4C=NC5=C4N=CN=C5N)[C@H](OP(=O)([O-])[O-])[C@@H]3O)[C@@H](O)[C@H]2O)C=CC1
- chlorophyllide b (MNXM1108545; chebi:38209), C35H32MgN4O6, charge 0, SMILES C=CC1=C2/C=C3\N=C(/C=C4/C(C)=C5C(=O)[C@H](C(=O)OC)C6=C5N4[Mg]N2C(=C1C)/C=C1\N=C6[C@@H](CCC(=O)O)[C@@H]1C)C(CC)=C3C=O
- NADP(+) (MNXM5; chebi:58349), C21H25N7O17P3, charge -3, SMILES NC(=O)C1=CC=C[N+]([C@@H]2O[C@H](COP(=O)([O-])OP(=O)([O-])OC[C@H]3O[C@@H](N4C=NC5=C4N=CN=C5N)[C@H](OP(=O)([O-])[O-])[C@@H]3O)[C@@H](O)[C@H]2O)=C1
- H2O (WATER; mnx:WATER), H2O, charge 0, SMILES [H]O[H]

The same reaction in each source database:
- ModelSEED rxn31986 (RXN-7677; rxn1272_p): NADPH + O2 + H+ + 7-hydroxy-chlorophyllide a = 2 H2O + NADP + Chlorophyllide b
